Possible Homo sapiens genes, matched automatically to the figure's text: TNF, IL6, IL1B, BCL2, MAPK14, MAPK8

Caption: . Schematic outlining the possible mechanism of PFC inhibition of blast-induced A549 cell injury.
Paper: Perfluorocarbon reduces cell damage from blast injury by inhibiting signal paths of NF-κB, MAPK and Bcl-2/Bax signaling pathway in A549 cells. Zhaorui Zhang, et al. PLoS One. 2017;12(3):e0173884. PMC5360309, F8
Pathway figure: Perfluorocarbon reduces cell damage from blast injury by inhibiting signal paths of NFKB, MAPK and Bcl-2/Bax signaling pathway in A549 cells
